USP1-UAF1 complex

Organism: Homo sapiens

Subunits
Ubiquitin carboxyl-terminal hydrolase 1 (USP1, UniProt O94782), EC 3.4.19.12. Negative regulator of DNA damage repair which specifically deubiquitinates monoubiquitinated FANCD2. Also involved in PCNA-mediated translesion synthesis (TLS) by deubiquitinating monoubiquitinated PCNA. Has almost no deubiquitinating activity by itself and requires the interaction with WDR48 to have a high activity
WD repeat-containing protein 48 (WDR48, UniProt Q8TAF3). Regulator of deubiquitinating complexes. Acts as a strong activator of USP1 by enhancing the USP1-mediated deubiquitination of FANCD2; USP1 being almost inactive by itself. Also activates deubiquitinating activity of complexes containing USP12 and USP46, respectively. Activates deubiquitination by increasing the catalytic turnover without increasing the affinity of deubiquitinating enzymes for the substrate. In case of infection by Herpesvirus saimiri, may play a role in vesicular transport or membrane fusion events necessary for transport to lysosomes. Induces lysosomal vesicle formation via interaction with Herpesvirus saimiri tyrosine kinase-interacting protein (TIP). Subsequently, TIP recruits tyrosine-protein kinase LCK, resulting in down-regulation of T-cell antigen receptor TCR. May play a role in generation of enlarged endosomal vesicles via interaction with TIP. In case of infection by papillomavirus HPV11, promotes the maintenance of the viral genome via its interaction with HPV11 helicase E1.